Alpha-N-acetylgalactosaminidase (gene NAGA, UniProt P17050, HMDBP00433); also called Alpha-galactosidase B

Organism: Homo sapiens
Type: enzyme
EC: 3.2.1.49
Location: Lysosome
General function: Involved in catalytic activity
Specific function: Removes terminal alpha-N-acetylgalactosamine residues from glycolipids and glycopeptides. Required for the breakdown of glycolipids.
Domains: Melibiase (PF02065)

Reactions
Water + IV3GalNAca-Gb4Cer = N-Acetyl-b-D-galactosamine + Globoside (experimental data; R05966)

Pathways
Glycosphingolipid biosynthesis - globo and isoglobo series (map00603); Lysosome (map04142)

Associated metabolites
Water; Tetrahexosylceramide (d18:1/12:0); Glycerol (PMID 17139284, 17016423, 10592235); N-Acetyl-b-D-galactosamine; Hapten

Gene Ontology
Biological process: carbohydrate catabolic process; oligosaccharide metabolic process; glycosylceramide catabolic process; glycoside catabolic process
Cellular component: cytoplasm; lysosome
Function: cation binding; hydrolase activity, hydrolyzing o-glycosyl compounds; hydrolase activity, acting on glycosyl bonds; binding; ion binding; hydrolase activity; catalytic activity
Molecular function: cation binding; alpha-N-acetylgalactosaminidase activity; alpha-galactosidase activity
Process: carbohydrate metabolic process; primary metabolic process; metabolic process

References
PMID 19159218, PMID 15489334, PMID 10591208, PMID 15461802, PMID 17693683, PMID 2174888, PMID 1646157, PMID 2551294, PMID 2372288, PMID 2256909, PMID 9741689, PMID 19683538, PMID 2243144, PMID 8040340, PMID 8782044, PMID 11251574